Equation: sn-glycerol 1-phosphate + H2O = glycerol + phosphate
Left side:
- sn-glycerol 1-phosphate [sn-glycerol 1-phosphate(2−)]: CHEBI:57685; formula C3H7O6P, charge -2; SMILES O=P([O-])([O-])OC[C@@H](O)CO
- H2O [water]: CHEBI:15377; formula H2O, charge 0; SMILES O
Right side:
- glycerol: CHEBI:17754; formula C3H8O3, charge 0; SMILES OCC(O)CO
- phosphate [hydrogenphosphate]: CHEBI:43474; formula HO4P, charge -2; SMILES O=P([O-])([O-])O
Reaction SMILES (left to right): O=P([O-])([O-])OC[C@@H](O)CO.[H]O[H]>>OCC(O)CO.O=P([O-])([O-])O
Status: approved, chemically balanced.
Specific form of: glycerol 1-phosphate + H2O = glycerol + phosphate (RHEA:11476)

Enzymes curated in Swiss-Prot (12 proteins, 9 organisms):
- Arabidopsis thaliana (Mouse-ear cress): GPP1 (F4JTE7; experimental; PMID:17136424); GPP2 (Q8VZP1)
- Homo sapiens (Human): PGP (A6NDG6; experimental; PMID:26755581)
- Mus musculus (Mouse): Pgp (Q8CHP8; experimental; PMID:26755581)
- Mycobacterium tuberculosis (strain ATCC 25618 / H37Rv): Rv1692 (O33194; experimental; PMID:23801751)
- Rattus norvegicus (Rat): Pgp (D3ZDK7; experimental; PMID:26755581)
- Saccharomyces cerevisiae (strain ATCC 204508 / S288c) (Baker's yeast): GPP2 (P40106; experimental; PMID:8662716); GPP1 (P41277; experimental; PMID:8662716); PYP1 (P53981; physiological direction left-to-right; experimental; PMID:24374639, PMID:30240188)
- Bos taurus (Bovine): PGP (Q2T9S4; by similarity)
- Gallus gallus (Chicken): PGP (Q5F4B1; by similarity)
- Schizosaccharomyces pombe (strain 972 / ATCC 24843) (Fission yeast): ptf1 (Q9P6N2; physiological direction left-to-right; by similarity)

Literature: PMID:23801751, PMID:30240188

Enzyme classification: EC 3.1.3.21, glycerol-1-phosphatase
Gene Ontology function: GO:0000121 sn-glycerol 1-phosphatase activity
Cross-references: MetaCyc RXN-14964; KEGG R07298
Comment: Published in: "Characterization and partial purification of DL-glycerol-1-phosphatase from Dunaliella salina." Sussman, I., Avron, M. Biochim. Biophys. Acta 661:199-204 (1981).
Rhea entry RHEA:46084.
